Pathway figure: Proposed biosynthetic pathway of butrepyrazinone from Verrucosispora sp
Paper: Butrepyrazinone, a New Pyrazinone with an Unusual Methylation Pattern from a Ghanaian Verrucosispora sp. K51G. Kwaku Kyeremeh, et al. Mar Drugs. 2014 Oct;12(10):5197-5208. PMC4210894, Scheme 1

Caption: Proposed biosynthetic pathway of butrepyrazinone from Verrucosispora sp. K51G. NRPS: Non-ribosomal peptide synthetase; A: Adenylation domain; T: Thiolation domain; C: Condensation domain; Re: NADH-dependent reduction domain.
